WHI2-PSR2 phosphatase complex
Organism: Saccharomyces cerevisiae S288C
Complex Portal accession: CPX-1318

Protein phosphatase complex required for full activation of the general stress response, possibly through the dephosphorylation of MSN2 (P33748). MSN2 is a transcription factor which binds to cis-acting STREs (stress response elements) in the promoter regions of many stress-responsive genes, and activate their transcription.

Gene Ontology: phosphoprotein phosphatase activity (GO:0004721); phosphatase complex (GO:1903293)

Components:
1. WHI2 (Growth regulation protein, UniProt P12611)
2. PSR2 (Probable phosphatase PSR2, UniProt Q07949)

EC: 3.1.3
Evidence: biological system reconstruction evidence based on paralogy evidence used in manual assertion (ECO:0005546)